SR 142801
Cavia porcellus, Comparative Toxicogenomics Database, MeSH C091554

Interactions in context:
- SR 142801 binds to and results in decreased activity of TACR3 protein (PMID 18207255)
